Reaction: NADP+ + Coenzyme A + 3-Oxopropanoate <-> H+ + NADPH + Malonyl-CoA (SABIO-RK)